Pathway: gluconeogenesis
Organism: Frankia casuarinae (strain DSM 45818 / CECT 9043 / HFP020203 / CcI3)

Class: Carbohydrate biosynthesis

Member: Phosphoenolpyruvate carboxykinase [GTP], gene pckG (Francci3_3897), UniProt Q2J645, EC 4.1.1.32
  oxaloacetate + GTP = phosphoenolpyruvate + GDP + CO2 [RHEA:10388]
  Cofactors: Mn(2+)
  Location: Cytoplasm
  Function: Catalyzes the conversion of oxaloacetate (OAA) to phosphoenolpyruvate (PEP), the rate-limiting step in the metabolic pathway that produces glucose from lactate and other precursors derived from the citric acid cycle.
  Evidence for the pathway: by sequence model
Member: Glucose-6-phosphate isomerase, gene pgi (Francci3_0045), UniProt Q2JH03, EC 5.3.1.9
  alpha-D-glucose 6-phosphate = beta-D-fructose 6-phosphate [RHEA:11816]
  Location: Cytoplasm
  Evidence for the pathway: by sequence model
